L-glutamate 5-semialdehyde + NADP(+) + H2O = L-glutamate + NADPH + 2 H(+)
Rhea reaction RHEA:68412

Left side:
- L-glutamate 5-semialdehyde [L-glutamic 5-semialdehyde zwitterion]: CHEBI:58066; formula C5H9NO3, charge 0; SMILES [NH3+][C@@H](CCC=O)C(=O)[O-]
- NADP(+) [NADP(3−)]: CHEBI:58349; formula C21H25N7O17P3, charge -3; SMILES NC(=O)c1ccc[n+]([C@@H]2O[C@H](COP(=O)([O-])OP(=O)([O-])OC[C@H]3O[C@@H](n4cnc5c(N)ncnc54)[C@H](OP(=O)([O-])[O-])[C@@H]3O)[C@@H](O)[C@H]2O)c1
- H2O [water]: CHEBI:15377; formula H2O, charge 0; SMILES O
Right side:
- L-glutamate [L-glutamate(1−)]: CHEBI:29985; formula C5H8NO4, charge -1; SMILES [NH3+][C@@H](CCC(=O)[O-])C(=O)[O-]
- NADPH [NADPH(4−)]: CHEBI:57783; formula C21H26N7O17P3, charge -4; SMILES NC(=O)C1=CN([C@@H]2O[C@H](COP(=O)([O-])OP(=O)([O-])OC[C@H]3O[C@@H](n4cnc5c(N)ncnc54)[C@H](OP(=O)([O-])[O-])[C@@H]3O)[C@@H](O)[C@H]2O)C=CC1
- 2 x H(+) [hydron]: CHEBI:15378; formula H, charge 1; SMILES [H+]
Reaction SMILES (left to right): [H]C(=O)CC[C@H]([NH3+])C(=O)[O-].NC(=O)C1=CC=C[N+]([C@@H]2O[C@H](COP(=O)([O-])OP(=O)([O-])OC[C@H]3O[C@@H](N4C=NC5=C4N=CN=C5N)[C@H](OP(=O)([O-])[O-])[C@@H]3O)[C@@H](O)[C@H]2O)=C1.[H]O[H]>>[NH3+][C@@H](CCC(=O)[O-])C(=O)[O-].NC(=O)C1=CN([C@@H]2O[C@H](COP(=O)([O-])OP(=O)([O-])OC[C@H]3O[C@@H](N4C=NC5=C4N=CN=C5N)[C@H](OP(=O)([O-])[O-])[C@@H]3O)[C@@H](O)[C@H]2O)C=CC1.[H+].[H+]
Status: approved, chemically balanced.
Gene Ontology function: GO:0033721 aldehyde dehydrogenase (NADP+) activity
Cross-references: KEGG R13148
Comment: RHEA:68412 part of RHEA:24882
Specific form of: an aldehyde + NADP(+) + H2O = a carboxylate + NADPH + 2 H(+) (RHEA:11888)

Literature: PMID:17554163
